# compound 23 [PMID: 31398032]
Type: synthetic organic

Targets:
ATPase family AAA domain containing 2 [ATAD2] (inhibitor, inhibition; pIC50 6.5; human; PMID 31398032)
ATPase family AAA domain containing 2B [ATAD2B] (inhibitor, inhibition; pIC50 6.3; human; PMID 31398032)